# HrcA regulon

Organism: Bacillus amyloliquefaciens FZB42
Source: RegPrecise 3
Regulator type: Transcription factor
Regulation mode: repressor
Size: 5 genes in 2 operons
Method: comparative genomics reconstruction; positions are relative to the first gene's start codon

Regulated operons:
- hrcA-grpE-dnaK. Site: TTAGCACTCGCTGACCTTGAGTGCTAA at -41 (score 7.3). Genes: hrcA (RBAM_023790): Heat-inducible transcription repressor HrcA; grpE (RBAM_023780): Heat shock protein GrpE; dnaK (RBAM_023770): Chaperone protein DnaK.
- groES-groEL. Site: TTAGCACTCTTTAGAGCTGAGTGCTAA at -62 (score 7.4). Genes: groES (RBAM_006470): Co-chaperonin GroES (HSP10 family); groEL (RBAM_006480): Chaperonin GroEL (HSP60 family).

Biological process: Heat shock response
Effector: Heat shock
Regulator family: HrcA
Regulator locus tag: RBAM_023790
Regulog: HrcA - Bacillales
